Prenatal indole-3-carbinol administration activates aryl hydrocarbon receptor-responsive genes and attenuates lung injury in a bronchopulmonary dysplasia model
Prenatal indole-3-carbinol administration activates aryl hydrocarbon receptor-responsive genes and attenuates lung injury in a bronchopulmonary dysplasia model . Gabriela Guzmán-Navarro, et al. Exp Biol Med (Maywood). 2021 Mar;246(6):695-706. PMC7988727, F6

Hypothetical scheme of I3C effect on the inflammation process induced by hyperoxia–hypoxia cycles. Tumor necrosis factor-alpha (TNFα) can induce the inflammation process through its receptor, TNFR1, which mediates the association of some adaptor proteins, such as TRADD or TRAF2, which, in turn, initiate the recruitment of signal transducers. TNFR1 signaling activates several genes controlled by the NF-κB pathway. Protein names in dark gray boxes (VEGF, MCP1, TIMP1, L-selectin, and TNFα) were upregulated, whereas genes in light gray boxes (fractalkine, MMP-8, and IL-6) were downregulated by I3C. Adapted from https://www.kegg.jp/kegg-bin/highlight_pathway?scale=1.0&map=map04668&keyword=TNF%20cytokines

Automatic matches of the figure's words to Homo sapiens gene names (unchecked): TRADD, TRAF2, MMP8
